Organism: Homo sapiens

Regulation collected from pathway and interaction resources:
1. CDK2 (Cyclin-dependent kinase 2) acts on [this gene product] [BioGRID, HINT, HPRD, IntAct, Lit-BM-17, PhosphoPoint, SPIKE, Wang; PMID 9858585, 24358021, 25852190, 26496610, 33961781, 35271311, 9840943, 15232106, 23455922, 23602568, 26186194, 9840927, 17145710]
2. CUL1 (Cullin-1) inhibits [this gene product] [ACSN, Wang; PMID 11900249, 12648680, 15459660, 15703371, 16697054, 17884153, 18931676, 19270156, 19622404, 19686080, 19809470, 19847258]
3. RBX1 (E3 ubiquitin-protein ligase RBX1) inhibits [this gene product] [ACSN, Wang; PMID 11900249, 12648680, 15459660, 15703371, 16697054, 17884153, 18931676, 19270156, 19622404, 19686080, 19809470, 19847258]
4. SKP1 (S-phase kinase-associated protein 1) inhibits [this gene product] [ACSN, Wang; PMID 11900249, 12648680, 15459660, 15703371, 16697054, 17884153, 18931676, 19270156, 19622404, 19686080, 19809470, 19847258]
5. SKP2 (S-phase kinase-associated protein 2) inhibits [this gene product] [ACSN, Wang; PMID 11900249, 12648680, 15459660, 15703371, 16697054, 17884153, 18931676, 19270156, 19622404, 19686080, 19809470, 19847258]
6. CDKN1A (Cyclin-dependent kinase inhibitor 1) inhibits [this gene product] [HINT, HPRD, IntAct, Lit-BM-17, SPIKE, Wang; PMID 24358021, 26496610, 30833792, 33961781, 9840943, 15232106, 28514442, 23443559, 26186194, 9840927, 17145710]
7. CDKN1B (Cyclin-dependent kinase inhibitor 1B) inhibits [this gene product] [HINT, HPRD, IntAct, Lit-BM-17, Wang; PMID 17254966, 24358021, 33961781, 34591612, 9840943, 9858585, 9840927]
8. E2F3 (Transcription factor E2F3) activates (majority of sources) or inhibits [this gene product] [ACSN, Wang; PMID 10733529, 8618861]
9. CUL1+FBXW7+RBX1+SKP1 complex inhibits [this gene product] [SPIKE; PMID 19084516]
10. CUL1+RBX1+SKP1 complex inhibits [this gene product] [SIGNOR; PMID 17298674]
11. CUL1+SKP1+SKP2 complex inhibits [this gene product] [SIGNOR; PMID 11533444]
12. E2F1 (Transcription factor E2F1) activates or inhibits [this gene product] [ACSN, Wang; PMID 8618861]
13. E2F2 (Transcription factor E2F2) activates (majority of sources) or inhibits [this gene product] [ACSN, Wang; PMID 8618861]
14. FBXW7 (F-box/WD repeat-containing protein 7) inhibits [this gene product] [SIGNOR; PMID 17298674]
15. MYC (Myc proto-oncogene protein) activates [this gene product] [SPIKE; PMID 17093053]
16. Signalling regulators without a cited paper, each activates [this gene product]: CCND1, CREBBP, E2F5, EP300, PKMYT1, TFDP2 [Wang]
17. Signalling regulators without a cited paper, each inhibits [this gene product]: E2F7, HDAC1, PRMT5, RB1, RBBP4, TFDP1 [Wang]
18. BACH1 (Transcription regulator protein BACH1) induces transcription of [this gene product] [GOA; PMID 21555518]
19. CHD8 (ATP-dependent chromatin remodeler CHD8) induces transcription of [this gene product] [SIGNOR, TRRUST; PMID 19255092]
20. E2F1 (Transcription factor E2F1) induces transcription of [this gene product] [ENCODE-proximal, ExTRI, KEGG, NTNU.Curated, PAZAR, ReMap, DoRothEA confidence A; PMID 15767783]
21. NEUROG2 (Neurogenin-2) represses transcription of [this gene product] [ExTRI, NTNU.Curated; PMID 22547683]
22. Transcription factors without a cited paper, each regulates transcription of [this gene product]: TFDP1 [KEGG, ReMap, DoRothEA confidence B]
23. hsa-miR-30a-5p targets the mRNA of [this gene product] [miRTarBase; PMID 26555189, 27431942, 34128973, 34589618]
24. hsa-miR-34a targets the mRNA of [this gene product] [miRTarBase; PMID 17914404, 19461653, 33614246]
25. hsa-miR-26a-5p targets the mRNA of [this gene product] [miR2Disease, miRTarBase; PMID 19524505, 28120942]
26. hsa-miR-30b-5p targets the mRNA of [this gene product] [miRTarBase; PMID 22384020, 28120942]
27. hsa-miR-200a-3p targets the mRNA of [this gene product] [miRTarBase; PMID 22183793]
28. hsa-miR-200b-3p targets the mRNA of [this gene product] [miRTarBase; PMID 22183793]
29. hsa-miR-200c targets the mRNA of [this gene product] [miRTarBase; PMID 22183793]
30. hsa-miR-34b;hsa-miR-34b* targets the mRNA of [this gene product] [miRTarBase; PMID 19461653]
31. hsa-miR-34c-5p targets the mRNA of [this gene product] [miRTarBase; PMID 19461653]
32. hsa-miR-449 targets the mRNA of [this gene product] [miRTarBase; PMID 21418558]
33. hsa-miR-449b-5p targets the mRNA of [this gene product] [miRTarBase; PMID 21418558]
34. hsa-miR-503 targets the mRNA of [this gene product] [miRTarBase; PMID 19956200]
35. hsa-miR-664b-5p targets the mRNA of [this gene product] [miRTarBase; PMID 28176879]
36. Small molecules without a cited paper, each acts on [this gene product]: 5330286 [CancerDrugsDB]
37. Binding partners, no direction known: CDK3 [HINT, HPRD, IntAct, Lit-BM-17; PMID 33961781, 9840943, 26186194]

Intercellular roles and location: intracellular, transmembrane

Target: CCNE2
Identifier: O96020
Protein name: G1/S-specific cyclin-E2